Demethyllactenocin (cpd08800) in ModelSEED biochemistry

formula C37H62NO14, charge 1, mass 744.0; SMILES CC[C@H]1OC(=O)C[C@@H](O)[C@H](C)[C@@H](O[C@@H]2O[C@H](C)[C@@H](O)[C@H]([NH+](C)C)[C@H]2O)[C@@H](CC=O)C[C@@H](C)C(=O)/C=C/C(C)=C/[C@@H]1CO[C@@H]1O[C@H](C)[C@@H](O)[C@@H](O)[C@H]1O; InChIKey QZCOVMJUGCBXHV-AVCFMDPFSA-O

KEGG C12003; MetaCyc CPD-15943

Formed in:
- dTDP-6-deoxy-D-allose + 5-O-beta-D-Mycaminosyltylonolide <=> H+ + dTDP + Demethyllactenocin (rxn04312, EC 2.4.1.317)
Consumed in:
- dTDP-L-mycarose + Demethyllactenocin <=> H+ + dTDP + Demethylmacrocin (rxn04313, EC 2.4.1.-)
- dTDP-beta-L-mycarose + Demethyllactenocin <=> H+ + dTDP + Demethylmacrocin (rxn14324, EC 2.4.1.318)
- S-Adenosyl-L-methionine + Demethyllactenocin <=> S-Adenosyl-homocysteine + H+ + lactenocin (rxn44927)